AT3G02620, acyl-[acyl-carrier-protein] desaturase (Arabidopsis thaliana)

Lipid-related gene in the LIPID MAPS Proteome Database (LMP009770). Gene ID 820737. UniProt Q9M880.

Synonyms: F16B3.25; F16B3_25
Alternate names: acyl-[acyl-carrier-protein] desaturase
EC Number: 1.14.19.2
Catalytic Activity: Stearoyl-[acyl-carrier-protein] + reduced acceptor + O(2) = oleoyl-[acyl-carrier-protein] + acceptor + 2 H(2)O. {ECO:0000269 PubMed:17072561}.
Cofactor: Name=Fe cation; Xref=ChEBI:CHEBI:24875; Evidence={ECO:0000250}; Note=Binds 2 iron ions per subunit. {ECO:0000250};
Disruption Phenotype: No visible phenotype. {ECO:0000269 PubMed:17072561}.
Function: Converts stearoyl-ACP to oleoyl-ACP by introduction of a cis double bond between carbons Delta(9) and Delta(10) of the acyl chain. {ECO:0000269 PubMed:17072561}.
Pathway: Lipid metabolism; fatty acid metabolism.
Similarity: Belongs to the fatty acid desaturase family. {ECO:0000305}.
Subcellular Location: Plastid, chloroplast {ECO:0000305}.
Subunit: Homodimer. {ECO:0000250}.
Tissue Specificity: Preferentially expressed in roots. {ECO:0000269 PubMed:17072561}.
KEGG pathways: Biosynthesis of unsaturated fatty acids; Fatty acid biosynthesis; Fatty acid metabolism
BioCyc pathways: oleate biosynthesis I (plants)
GO function: acyl-[acyl-carrier-protein] desaturase activity (IEA); metal ion binding (IEA)
GO process: fatty acid biosynthetic process (IEA)
GO component: chloroplast (IEA)
Domains: Fatty acid desaturase, type 2; Ferritin-like superfamily; Ribonucleotide reductase-related